Reaction: Hydroxybutyl fimasartan + NADP(+) + H2O = fimasartan + O2 + NADPH
Not balanced or not checked.
Compounds:
- Hydroxybutyl fimasartan (MNXM1137308; sabiorkM:31652)
- NADP(+) (MNXM5; chebi:58349), C21H25N7O17P3, charge -3, SMILES NC(=O)C1=CC=C[N+]([C@@H]2O[C@H](COP(=O)([O-])OP(=O)([O-])OC[C@H]3O[C@@H](N4C=NC5=C4N=CN=C5N)[C@H](OP(=O)([O-])[O-])[C@@H]3O)[C@@H](O)[C@H]2O)=C1
- H2O (WATER; mnx:WATER), H2O, charge 0, SMILES [H]O[H]
- fimasartan (MNXM156071; chebi:136044), C27H31N7OS, charge 0, SMILES CCCCC1=NC(C)=C(CC(=S)N(C)C)C(=O)N1CC1=CC=C(C2=CC=CC=C2C2=NN=NN2)C=C1
- O2 (MNXM735438; chebi:15379), O2, charge 0, SMILES O=O
- NADPH (MNXM738702; chebi:57783), C21H26N7O17P3, charge -4, SMILES NC(=O)C1=CN([C@@H]2O[C@H](COP(=O)([O-])OP(=O)([O-])OC[C@H]3O[C@@H](N4C=NC5=C4N=CN=C5N)[C@H](OP(=O)([O-])[O-])[C@@H]3O)[C@@H](O)[C@H]2O)C=CC1

The same reaction in each source database:
- SABIO-RK: NADPH + O2 + Fimasartan = H2O + NADP+ + Hydroxybutyl fimasartan

Names: unspecific monooxygenase
EC numbers: 1.14.14.1 (unspecific monooxygenase)
Source identifiers: SABIO-RK 15524
MetaNetX MNXR194958
